A KEGG ortholog group

Reactions catalysed
2 S-Adenosyl-L-methionine + Menaquinone + Reduced flavodoxin <=> S-Adenosyl-L-homocysteine + L-Methionine + 5'-Deoxyadenosine + 8-Methylmenaquinone + Oxidized flavodoxin (R12238)
2 S-Adenosyl-L-methionine + 2-Demethylmenaquinone + Reduced flavodoxin <=> S-Adenosyl-L-homocysteine + L-Methionine + 5'-Deoxyadenosine + 2-Demethyl-8-methylmenaquinone + Oxidized flavodoxin (R12239)

Functional classification
KEGG Orthology (KO) > Not Included in Pathway or Brite > Unclassified: metabolism > Enzymes with EC numbers
Enzymes > 2. Transferases > 2.1  Transferring one-carbon groups > 2.1.1  Methyltransferases > 2.1.1.350  this ortholog

This ortholog is menaquinone C8-methyltransferase.
KEGG ortholog K23078
Symbol: mqnK, menK
EC: 2.1.1.350

Cross-references
COG: COG0635

References
Hein S et al. A class C radical S-adenosylmethionine methyltransferase synthesizes 8-methylmenaquinone. Mol Microbiol 104:449-462 (2017) doi:10.1111/mmi.13638
